Organism: Rattus norvegicus (Rat)

Member: Aldehyde dehydrogenase 1A1, gene Aldh1a1, UniProt P51647, EC 1.2.1.19, 1.2.1.28, 1.2.1.3, 1.2.1.36
  an aldehyde + NAD(+) + H2O => a carboxylate + NADH + 2 H(+) [RHEA:16185] PMID:7832787
  all-trans-retinal + NAD(+) + H2O => all-trans-retinoate + NADH + 2 H(+) [RHEA:42080] PMID:7832787
  9-cis-retinal + NAD(+) + H2O => 9-cis-retinoate + NADH + 2 H(+) [RHEA:42084] PMID:7832787
  11-cis-retinal + NAD(+) + H2O => 11-cis-retinoate + NADH + 2 H(+) [RHEA:47132] PMID:7832787
  13-cis-retinal + NAD(+) + H2O => 13-cis-retinoate + NADH + 2 H(+) [RHEA:67332]
  3-deoxyglucosone + NAD(+) + H2O => 2-dehydro-3-deoxy-D-gluconate + NADH + 2 H(+) [RHEA:67244]
  (E)-4-hydroxynon-2-enal + NAD(+) + H2O => (E)-4-hydroxynon-2-enoate + NADH + 2 H(+) [RHEA:67248]
  malonaldehyde + NAD(+) + H2O => 3-oxopropanoate + NADH + 2 H(+) [RHEA:67252]
  hexanal + NAD(+) + H2O => hexanoate + NADH + 2 H(+) [RHEA:67276]
  propanal + NAD(+) + H2O => propanoate + NADH + 2 H(+) [RHEA:67256]
  acetaldehyde + NAD(+) + H2O => acetate + NADH + 2 H(+) [RHEA:25294]
  benzaldehyde + NAD(+) + H2O => benzoate + NADH + 2 H(+) [RHEA:11840]
  4-aminobutanal + NAD(+) + H2O => 4-aminobutanoate + NADH + 2 H(+) [RHEA:19105]
  D-glyceraldehyde + NAD(+) + H2O => (R)-glycerate + NADH + 2 H(+) [RHEA:30783]
  acrolein + NAD(+) + H2O => acrylate + NADH + 2 H(+) [RHEA:69084]
  butanal + NAD(+) + H2O => butanoate + NADH + 2 H(+) [RHEA:69088]
  pentanal + NAD(+) + H2O => pentanoate + NADH + 2 H(+) [RHEA:69092]
  heptanal + NAD(+) + H2O => heptanoate + NADH + 2 H(+) [RHEA:44108]
  octanal + NAD(+) + H2O => octanoate + NADH + 2 H(+) [RHEA:44100]
  nonanal + NAD(+) + H2O => nonanoate + NADH + 2 H(+) [RHEA:69759]
  decanal + NAD(+) + H2O => decanoate + NADH + 2 H(+) [RHEA:44104]
  undecanal + NAD(+) + H2O => undecanoate + NADH + 2 H(+) [RHEA:88099]
  dodecanoate + NADH + 2 H(+) => dodecanal + NAD(+) + H2O [RHEA:44168]
  tridecanal + NAD(+) + H2O => tridecanoate + NADH + 2 H(+) [RHEA:88103]
  (Z)-hept-4-enal + NAD(+) + H2O => (Z)-hept-4-enoate + NADH + 2 H(+) [RHEA:88111]
  (E)-non-2-enal + NAD(+) + H2O => (E)-non-2-enoate + NADH + 2 H(+) [RHEA:69767]
  (E)-cinnamaldehyde + NAD(+) + H2O => (E)-cinnamate + NADH + 2 H(+) [RHEA:88115]
  3-phenylpropanal + NAD(+) + H2O => 3-phenylpropanoate + NADH + 2 H(+) [RHEA:88119]
  Regulation: Inhibited by chloral hydrate.
  Location: Cytoplasm, cytosol. Cell projection, axon
  Function: Cytosolic dehydrogenase that catalyzes the NAD(+)-dependent irreversible oxidation of a wide range of aldehydes to their corresponding carboxylic acid (PubMed:15623782, PubMed:7832787). Functions downstream of retinol dehydrogenases and catalyzes the oxidation of retinaldehyde into retinoic acid, the second step in the oxidation of retinol/vitamin A into retinoic acid. This pathway is crucial to control the levels of retinol and retinoic acid, two important molecules which excess can be teratogenic and cytotoxic (PubMed:7832787). Also oxidizes aldehydes resulting from lipid peroxidation like (E)-4-hydroxynon-2-enal/HNE, malonaldehyde and hexanal that form protein adducts and are highly cytotoxic. By participating for instance to the clearance of (E)-4-hydroxynon-2-enal/HNE in the lens epithelium prevents the formation of HNE-protein adducts and lens opacification (PubMed:15623782). Functions also downstream of fructosamine-3-kinase in the fructosamine degradation pathway by catalyzing the oxidation of 3-deoxyglucosone, the carbohydrate product of fructosamine 3-phosphate decomposition, which is itself a potent glycating agent that may react with lysine and arginine side-chains of proteins (By similarity). Also has an aminobutyraldehyde dehydrogenase activity and is probably part of an alternative pathway for the biosynthesis of GABA/4-aminobutanoate in midbrain, thereby playing a role in GABAergic synaptic transmission (By similarity). Displays enzymatic activity toward a variety of aldehyde odorant substrates in vitro and may contribute to odorant metabolism (By similarity).
  Evidence for the pathway: experimental (PMID:7832787)
Member: Retinal dehydrogenase 2, gene Aldh1a2, UniProt Q63639, EC 1.2.1.36
  retinal + NAD(+) + H2O => retinoate + NADH + 2 H(+) [RHEA:16177] PMID:8663198
  all-trans-retinal + NAD(+) + H2O => all-trans-retinoate + NADH + 2 H(+) [RHEA:42080] PMID:8663198
  all-trans-13,14-dihydroretinal + NAD(+) + H2O => all-trans-13,14-dihydroretinoate + NADH + 2 H(+) [RHEA:75119]
  Location: Cytoplasm
  Evidence for the pathway: experimental (PMID:8663198)
Member: Retinaldehyde dehydrogenase 3, gene Aldh1a3, UniProt Q8K4D8, EC 1.2.1.36
  all-trans-retinal + NAD(+) + H2O => all-trans-retinoate + NADH + 2 H(+) [RHEA:42080]
  retinal + NAD(+) + H2O => retinoate + NADH + 2 H(+) [RHEA:16177]
  all-trans-13,14-dihydroretinal + NAD(+) + H2O => all-trans-13,14-dihydroretinoate + NADH + 2 H(+) [RHEA:75119]
  Location: Cytoplasm
  Function: Catalyzes the NAD-dependent oxidation of aldehyde substrates, such as all-trans-retinal and all-trans-13,14-dihydroretinal, to their corresponding carboxylic acids, all-trans-retinoate and all-trans-13,14-dihydroretinoate, respectively (Probable). High specificity for all-trans-retinal as substrate, can also accept acetaldehyde as substrate in vitro but with lower affinity (By similarity). Required for the biosynthesis of normal levels of retinoate in the embryonic ocular and nasal regions; a critical lipid in the embryonic development of the eye and the nasal region (By similarity).
  Evidence for the pathway: by similarity
Member: Beta,beta-carotene 15,15'-dioxygenase, gene Bco1, UniProt Q91XT5, EC 1.13.11.63
  all-trans-beta-carotene + O2 => 2 all-trans-retinal [RHEA:32887]
  Cofactors: Fe(2+)
  Location: Cytoplasm, cytosol
  Evidence for the pathway: by similarity
Member: Cytochrome P450 2J4, gene CYP2J4, UniProt Q9QXF7, EC 1.14.14.1
  an organic molecule + reduced [NADPH--hemoprotein reductase] + O2 => an alcohol + oxidized [NADPH--hemoprotein reductase] + H2O + H(+) [RHEA:17149] PMID:9143331
  (5Z,8Z,11Z,14Z)-eicosatetraenoate + reduced [NADPH--hemoprotein reductase] + O2 => 19-hydroxy-(5Z,8Z,11Z,14Z)-eicosatetraenoate + oxidized [NADPH--hemoprotein reductase] + H2O + H(+) [RHEA:39759] PMID:9143331
  all-trans-retinal + reduced [NADPH--hemoprotein reductase] + O2 => all-trans-retinoate + oxidized [NADPH--hemoprotein reductase] + H2O + 2 H(+) [RHEA:42088] PMID:9606960
  9-cis-retinal + reduced [NADPH--hemoprotein reductase] + O2 => 9-cis-retinoate + oxidized [NADPH--hemoprotein reductase] + H2O + 2 H(+) [RHEA:65524] PMID:9606960
  Cofactors: heme
  Location: Endoplasmic reticulum membrane; Multi-pass membrane protein. Microsome membrane; Multi-pass membrane protein
  Function: A cytochrome P450 monooxygenase that may play a major role in intestinal retinoid metabolism. Catalyzes the oxidative transformation of all-trans retinal and 9-cis-retinal to the corresponding active forms all-trans and 9-cis retinoic acids (PubMed:9606960). Catalyzes the hydroxylation of carbon-hydrogen bonds. Hydroxylates arachidonic acid predominantly at the omega-1 position (PubMed:9143331). Mechanistically, uses molecular oxygen inserting one oxygen atom into a substrate, and reducing the second into a water molecule, with two electrons provided by NADPH via cytochrome P450 reductase (CPR; NADPH--hemoprotein reductase) (PubMed:9143331, PubMed:9606960).
  Evidence for the pathway: curator inference (PMID:9606960)
Member: Cytochrome P450 1A1, gene Cyp1a1, UniProt P00185, EC 1.14.14.1, 4.2.1.152
  an alcohol + oxidized [NADPH--hemoprotein reductase] + H2O + H(+) => an organic molecule + reduced [NADPH--hemoprotein reductase] + O2 [RHEA:17149]
  estrone + reduced [NADPH--hemoprotein reductase] + O2 => 2-hydroxyestrone + oxidized [NADPH--hemoprotein reductase] + H2O + H(+) [RHEA:47208]
  estrone + reduced [NADPH--hemoprotein reductase] + O2 => 4-hydroxyestrone + oxidized [NADPH--hemoprotein reductase] + H2O + H(+) [RHEA:47292]
  estrone + reduced [NADPH--hemoprotein reductase] + O2 => 6alpha-hydroxyestrone + oxidized [NADPH--hemoprotein reductase] + H2O + H(+) [RHEA:47308]
  estrone + reduced [NADPH--hemoprotein reductase] + O2 => 15alpha-hydroxyestrone + oxidized [NADPH--hemoprotein reductase] + H2O + H(+) [RHEA:47312]
  estrone + reduced [NADPH--hemoprotein reductase] + O2 => 16alpha-hydroxyestrone + oxidized [NADPH--hemoprotein reductase] + H2O + H(+) [RHEA:47204]
  17beta-estradiol + reduced [NADPH--hemoprotein reductase] + O2 => 2-hydroxy-17beta-estradiol + oxidized [NADPH--hemoprotein reductase] + H2O + H(+) [RHEA:47212]
  17beta-estradiol + reduced [NADPH--hemoprotein reductase] + O2 => 4-hydroxy-17beta-estradiol + oxidized [NADPH--hemoprotein reductase] + H2O + H(+) [RHEA:47280]
  17beta-estradiol + reduced [NADPH--hemoprotein reductase] + O2 => 6alpha-hydroxy-17beta-estradiol + oxidized [NADPH--hemoprotein reductase] + H2O + H(+) [RHEA:47284]
  17beta-estradiol + reduced [NADPH--hemoprotein reductase] + O2 => 7alpha-hydroxy-17beta-estradiol + oxidized [NADPH--hemoprotein reductase] + H2O + H(+) [RHEA:47288]
  17beta-estradiol + reduced [NADPH--hemoprotein reductase] + O2 => 15alpha-hydroxy-17beta-estradiol + oxidized [NADPH--hemoprotein reductase] + H2O + H(+) [RHEA:47276]
  (5Z,8Z,11Z)-eicosatrienoate + reduced [NADPH--hemoprotein reductase] + O2 => 19-hydroxy-(5Z,8Z,11Z)-eicosatrienoate + oxidized [NADPH--hemoprotein reductase] + H2O + H(+) [RHEA:50076]
  (5Z,8Z,11Z,14Z)-eicosatetraenoate + reduced [NADPH--hemoprotein reductase] + O2 => 16-hydroxy-(5Z,8Z,11Z,14Z)-eicosatetraenoate + oxidized [NADPH--hemoprotein reductase] + H2O + H(+) [RHEA:49972]
  (5Z,8Z,11Z,14Z)-eicosatetraenoate + reduced [NADPH--hemoprotein reductase] + O2 => 17-hydroxy-(5Z,8Z,11Z,14Z)-eicosatetraenoate + oxidized [NADPH--hemoprotein reductase] + H2O + H(+) [RHEA:49968]
  (5Z,8Z,11Z,14Z)-eicosatetraenoate + reduced [NADPH--hemoprotein reductase] + O2 => 18-hydroxy-(5Z,8Z,11Z,14Z)-eicosatetraenoate + oxidized [NADPH--hemoprotein reductase] + H2O + H(+) [RHEA:39811]
  (5Z,8Z,11Z,14Z)-eicosatetraenoate + reduced [NADPH--hemoprotein reductase] + O2 => 19-hydroxy-(5Z,8Z,11Z,14Z)-eicosatetraenoate + oxidized [NADPH--hemoprotein reductase] + H2O + H(+) [RHEA:39759]
  (5Z,8Z,11Z,14Z,17Z)-eicosapentaenoate + reduced [NADPH--hemoprotein reductase] + O2 => 19-hydroxy-(5Z,8Z,11Z,14Z,17Z)-eicosapentaenoate + oxidized [NADPH--hemoprotein reductase] + H2O + H(+) [RHEA:39787]
  (5Z,8Z,11Z,14Z)-eicosatetraenoate + reduced [NADPH--hemoprotein reductase] + O2 => (8R,9S)-epoxy-(5Z,11Z,14Z)-eicosatrienoate + oxidized [NADPH--hemoprotein reductase] + H2O + H(+) [RHEA:49884] PMID:20972997
  (5Z,8Z,11Z,14Z)-eicosatetraenoate + reduced [NADPH--hemoprotein reductase] + O2 => (11R,12S)-epoxy-(5Z,8Z,14Z)-eicosatrienoate + oxidized [NADPH--hemoprotein reductase] + H2O + H(+) [RHEA:49880] PMID:20972997
  (5Z,8Z,11Z,14Z)-eicosatetraenoate + reduced [NADPH--hemoprotein reductase] + O2 => (11S,12R)-epoxy-(5Z,8Z,14Z)-eicosatrienoate + oxidized [NADPH--hemoprotein reductase] + H2O + H(+) [RHEA:49876] PMID:20972997
  (5Z,8Z,11Z,14Z)-eicosatetraenoate + reduced [NADPH--hemoprotein reductase] + O2 => (14R,15S)-epoxy-(5Z,8Z,11Z)-eicosatrienoate + oxidized [NADPH--hemoprotein reductase] + H2O + H(+) [RHEA:49860] PMID:20972997
  (5Z,8Z,11Z,14Z,17Z)-eicosapentaenoate + reduced [NADPH--hemoprotein reductase] + O2 => (17R,18S)-epoxy-(5Z,8Z,11Z,14Z)-eicosatetraenoate + oxidized [NADPH--hemoprotein reductase] + H2O + H(+) [RHEA:39779]
  (4Z,7Z,10Z,13Z,16Z,19Z)-docosahexaenoate + reduced [NADPH--hemoprotein reductase] + O2 => (19S,20R)-epoxy-(4Z,7Z,10Z,13Z,16Z)-docosapentaenoate + oxidized [NADPH--hemoprotein reductase] + H2O + H(+) [RHEA:52124]
  (4Z,7Z,10Z,13Z,16Z,19Z)-docosahexaenoate + reduced [NADPH--hemoprotein reductase] + O2 => (19R,20S)-epoxy-(4Z,7Z,10Z,13Z,16Z)-docosapentaenoate + oxidized [NADPH--hemoprotein reductase] + H2O + H(+) [RHEA:52120]
  all-trans-retinol + reduced [NADPH--hemoprotein reductase] + O2 => all-trans-retinal + oxidized [NADPH--hemoprotein reductase] + 2 H2O + H(+) [RHEA:42092]
  all-trans-retinal + reduced [NADPH--hemoprotein reductase] + O2 => all-trans-retinoate + oxidized [NADPH--hemoprotein reductase] + H2O + 2 H(+) [RHEA:42088]
  (13S)-hydroperoxy-(9Z,11E)-octadecadienoate => 13-oxo-(9Z,11E)-octadecadienoate + H2O [RHEA:48716]
  (12S)-hydroperoxy-(5Z,8Z,10E,14Z)-eicosatetraenoate => 12-oxo-(5Z,8Z,10E,14Z)-eicosatetraenoate + H2O [RHEA:37947]
  (15S)-hydroperoxy-(5Z,8Z,11Z,13E)-eicosatetraenoate => 15-oxo-(5Z,8Z,11Z,13E)-eicosatetraenoate + H2O [RHEA:48636]
  (5S)-hydroperoxy-(6E,8Z,11Z,14Z)-eicosatetraenoate => 5-oxo-(6E,8Z,11Z,14Z)-eicosatetraenoate + H2O [RHEA:48632]
  Cofactors: heme
  Location: [Cytochrome P450 1A1]: Cytoplasm. [Cytochrome P450MT2A]: Endoplasmic reticulum membrane; Peripheral membrane protein. Mitochondrion inner membrane; Peripheral membrane protein. Microsome membrane; Peripheral membrane protein. [Cytochrome P450MT2B]: Endoplasmic reticulum membrane; Peripheral membrane protein. Mitochondrion inner membrane; Peripheral membrane protein. Microsome membrane; Peripheral membrane protein
  Function: A cytochrome P450 monooxygenase involved in the metabolism of various endogenous substrates, including fatty acids, steroid hormones and vitamins. Mechanistically, uses molecular oxygen inserting one oxygen atom into a substrate, and reducing the second into a water molecule, with two electrons provided by NADPH via cytochrome P450 reductase (CPR; NADPH-ferrihemoprotein reductase). Catalyzes the hydroxylation of carbon-hydrogen bonds. Exhibits high catalytic activity for the formation of hydroxyestrogens from estrone (E1) and 17beta-estradiol (E2), namely 2-hydroxy E1 and E2, as well as D-ring hydroxylated E1 and E2 at the C15alpha and C16alpha positions (By similarity). Displays different regioselectivities for polyunsaturated fatty acids (PUFA) hydroxylation (By similarity). Catalyzes the epoxidation of double bonds of certain PUFA (PubMed:20972997). Converts arachidonic acid toward epoxyeicosatrienoic acid (EET) regioisomers, 8,9-, 11,12-, and 14,15-EET, that function as lipid mediators in the vascular system. Displays an absolute stereoselectivity in the epoxidation of eicosapentaenoic acid (EPA) producing the 17(R),18(S) enantiomer (By similarity). May play an important role in all-trans retinoic acid biosynthesis in extrahepatic tissues. Catalyzes two successive oxidative transformation of all-trans retinol to all-trans retinal and then to the active form all-trans retinoic acid (By similarity). May also participate in eicosanoids metabolism by converting hydroperoxide species into oxo metabolites (lipoxygenase-like reaction, NADPH-independent) (By similarity).
  Evidence for the pathway: by similarity
Member: Cytochrome P450 1A2, gene Cyp1a2, UniProt P04799, EC 1.14.14.1, 4.2.1.152
  an organic molecule + reduced [NADPH--hemoprotein reductase] + O2 => an alcohol + oxidized [NADPH--hemoprotein reductase] + H2O + H(+) [RHEA:17149]
  17beta-estradiol + reduced [NADPH--hemoprotein reductase] + O2 => 2-hydroxy-17beta-estradiol + oxidized [NADPH--hemoprotein reductase] + H2O + H(+) [RHEA:47212]
  17beta-estradiol + reduced [NADPH--hemoprotein reductase] + O2 => 4-hydroxy-17beta-estradiol + oxidized [NADPH--hemoprotein reductase] + H2O + H(+) [RHEA:47280]
  estrone + reduced [NADPH--hemoprotein reductase] + O2 => 2-hydroxyestrone + oxidized [NADPH--hemoprotein reductase] + H2O + H(+) [RHEA:47208]
  estrone + reduced [NADPH--hemoprotein reductase] + O2 => 4-hydroxyestrone + oxidized [NADPH--hemoprotein reductase] + H2O + H(+) [RHEA:47292]
  cholesterol + reduced [NADPH--hemoprotein reductase] + O2 => 25-hydroxycholesterol + oxidized [NADPH--hemoprotein reductase] + H2O + H(+) [RHEA:50256]
  all-trans-retinol + reduced [NADPH--hemoprotein reductase] + O2 => all-trans-retinal + oxidized [NADPH--hemoprotein reductase] + 2 H2O + H(+) [RHEA:42092]
  all-trans-retinal + reduced [NADPH--hemoprotein reductase] + O2 => all-trans-retinoate + oxidized [NADPH--hemoprotein reductase] + H2O + 2 H(+) [RHEA:42088]
  (5Z,8Z,11Z,14Z)-eicosatetraenoate + reduced [NADPH--hemoprotein reductase] + O2 => (14R,15S)-epoxy-(5Z,8Z,11Z)-eicosatrienoate + oxidized [NADPH--hemoprotein reductase] + H2O + H(+) [RHEA:49860]
  (5Z,8Z,11Z,14Z)-eicosatetraenoate + reduced [NADPH--hemoprotein reductase] + O2 => (14S,15R)-epoxy-(5Z,8Z,11Z)-eicosatrienoate + oxidized [NADPH--hemoprotein reductase] + H2O + H(+) [RHEA:49856]
  (5Z,8Z,11Z,14Z,17Z)-eicosapentaenoate + reduced [NADPH--hemoprotein reductase] + O2 => (17R,18S)-epoxy-(5Z,8Z,11Z,14Z)-eicosatetraenoate + oxidized [NADPH--hemoprotein reductase] + H2O + H(+) [RHEA:39779]
  (4Z,7Z,10Z,13Z,16Z,19Z)-docosahexaenoate + reduced [NADPH--hemoprotein reductase] + O2 => (19R,20S)-epoxy-(4Z,7Z,10Z,13Z,16Z)-docosapentaenoate + oxidized [NADPH--hemoprotein reductase] + H2O + H(+) [RHEA:52120]
  (5S)-hydroperoxy-(6E,8Z,11Z,14Z)-eicosatetraenoate => 5-oxo-(6E,8Z,11Z,14Z)-eicosatetraenoate + H2O [RHEA:48632]
  (12S)-hydroperoxy-(5Z,8Z,10E,14Z)-eicosatetraenoate => 12-oxo-(5Z,8Z,10E,14Z)-eicosatetraenoate + H2O [RHEA:37947]
  (15S)-hydroperoxy-(5Z,8Z,11Z,13E)-eicosatetraenoate => 15-oxo-(5Z,8Z,11Z,13E)-eicosatetraenoate + H2O [RHEA:48636]
  (13S)-hydroperoxy-(9Z,11E)-octadecadienoate => 13-oxo-(9Z,11E)-octadecadienoate + H2O [RHEA:48716]
  (5Z,8Z,11Z,14Z)-eicosatetraenoate + reduced [NADPH--hemoprotein reductase] + O2 => 13-hydroxy-(5Z,8Z,11Z,14Z)-eicosatetraenoate + oxidized [NADPH--hemoprotein reductase] + H2O + H(+) [RHEA:52292]
  (5Z,8Z,11Z,14Z)-eicosatetraenoate + reduced [NADPH--hemoprotein reductase] + O2 => 19-hydroxy-(5Z,8Z,11Z,14Z)-eicosatetraenoate + oxidized [NADPH--hemoprotein reductase] + H2O + H(+) [RHEA:39759]
  (9Z,12Z)-octadecadienoate + reduced [NADPH--hemoprotein reductase] + O2 => 11-hydroxy-(9Z,12Z)-octadecadienoate + oxidized [NADPH--hemoprotein reductase] + H2O + H(+) [RHEA:52284]
  Cofactors: heme
  Location: Endoplasmic reticulum membrane; Peripheral membrane protein. Microsome membrane; Peripheral membrane protein
  Evidence for the pathway: by similarity
Member: Cytochrome P450 1B1, gene Cyp1b1, UniProt Q64678, EC 1.14.14.1, 4.2.1.152
  an organic molecule + reduced [NADPH--hemoprotein reductase] + O2 => an alcohol + oxidized [NADPH--hemoprotein reductase] + H2O + H(+) [RHEA:17149] PMID:23821647
  17beta-estradiol + reduced [NADPH--hemoprotein reductase] + O2 => 2-hydroxy-17beta-estradiol + oxidized [NADPH--hemoprotein reductase] + H2O + H(+) [RHEA:47212] PMID:23821647
  17beta-estradiol + reduced [NADPH--hemoprotein reductase] + O2 => 4-hydroxy-17beta-estradiol + oxidized [NADPH--hemoprotein reductase] + H2O + H(+) [RHEA:47280] PMID:23821647
  estrone + reduced [NADPH--hemoprotein reductase] + O2 => 2-hydroxyestrone + oxidized [NADPH--hemoprotein reductase] + H2O + H(+) [RHEA:47208]
  estrone + reduced [NADPH--hemoprotein reductase] + O2 => 4-hydroxyestrone + oxidized [NADPH--hemoprotein reductase] + H2O + H(+) [RHEA:47292]
  testosterone + reduced [NADPH--hemoprotein reductase] + O2 => 6beta,17beta-dihydroxyandrost-4-en-3-one + oxidized [NADPH--hemoprotein reductase] + H2O + H(+) [RHEA:46296]
  progesterone + reduced [NADPH--hemoprotein reductase] + O2 => 6beta-hydroxyprogesterone + oxidized [NADPH--hemoprotein reductase] + H2O + H(+) [RHEA:47252]
  progesterone + reduced [NADPH--hemoprotein reductase] + O2 => 16alpha-hydroxyprogesterone + oxidized [NADPH--hemoprotein reductase] + H2O + H(+) [RHEA:47260]
  all-trans-retinol + reduced [NADPH--hemoprotein reductase] + O2 => all-trans-retinal + oxidized [NADPH--hemoprotein reductase] + 2 H2O + H(+) [RHEA:42092]
  all-trans-retinal + reduced [NADPH--hemoprotein reductase] + O2 => all-trans-retinoate + oxidized [NADPH--hemoprotein reductase] + H2O + 2 H(+) [RHEA:42088]
  (5Z,8Z,11Z,14Z)-eicosatetraenoate + reduced [NADPH--hemoprotein reductase] + O2 => (8R,9S)-epoxy-(5Z,11Z,14Z)-eicosatrienoate + oxidized [NADPH--hemoprotein reductase] + H2O + H(+) [RHEA:49884] PMID:20972997
  (5Z,8Z,11Z,14Z)-eicosatetraenoate + reduced [NADPH--hemoprotein reductase] + O2 => (11R,12S)-epoxy-(5Z,8Z,14Z)-eicosatrienoate + oxidized [NADPH--hemoprotein reductase] + H2O + H(+) [RHEA:49880] PMID:20972997
  (5Z,8Z,11Z,14Z)-eicosatetraenoate + reduced [NADPH--hemoprotein reductase] + O2 => (11S,12R)-epoxy-(5Z,8Z,14Z)-eicosatrienoate + oxidized [NADPH--hemoprotein reductase] + H2O + H(+) [RHEA:49876] PMID:20972997
  (5Z,8Z,11Z,14Z)-eicosatetraenoate + reduced [NADPH--hemoprotein reductase] + O2 => (14S,15R)-epoxy-(5Z,8Z,11Z)-eicosatrienoate + oxidized [NADPH--hemoprotein reductase] + H2O + H(+) [RHEA:49856] PMID:20972997
  (5Z,8Z,11Z,14Z)-eicosatetraenoate + reduced [NADPH--hemoprotein reductase] + O2 => (14R,15S)-epoxy-(5Z,8Z,11Z)-eicosatrienoate + oxidized [NADPH--hemoprotein reductase] + H2O + H(+) [RHEA:49860] PMID:20972997
  (5S)-hydroperoxy-(6E,8Z,11Z,14Z)-eicosatetraenoate => 5-oxo-(6E,8Z,11Z,14Z)-eicosatetraenoate + H2O [RHEA:48632]
  (12S)-hydroperoxy-(5Z,8Z,10E,14Z)-eicosatetraenoate => 12-oxo-(5Z,8Z,10E,14Z)-eicosatetraenoate + H2O [RHEA:37947]
  (15S)-hydroperoxy-(5Z,8Z,11Z,13E)-eicosatetraenoate => 15-oxo-(5Z,8Z,11Z,13E)-eicosatetraenoate + H2O [RHEA:48636]
  (13S)-hydroperoxy-(9Z,11E)-octadecadienoate => 13-oxo-(9Z,11E)-octadecadienoate + H2O [RHEA:48716]
  Cofactors: heme
  Regulation: Enzyme activity is increased by cytochrome b5 (PubMed:23821647). Enzyme activity is increased by liposomes containing anionic phospholipids, phosphatidic acid and cardiolipin. Inhibited by naringenin with an IC(50) of 5 uM (By similarity).
  Location: Endoplasmic reticulum membrane; Peripheral membrane protein. Microsome membrane; Peripheral membrane protein. Mitochondrion
  Function: A cytochrome P450 monooxygenase involved in the metabolism of various endogenous substrates, including fatty acids, steroid hormones and vitamins (By similarity). Mechanistically, uses molecular oxygen inserting one oxygen atom into a substrate, and reducing the second into a water molecule, with two electrons provided by NADPH via cytochrome P450 reductase (NADPH--hemoprotein reductase) (By similarity). Exhibits catalytic activity for the formation of hydroxyestrogens from 17beta-estradiol (E2), namely 2- and 4-hydroxy E2 (PubMed:23821647). Metabolizes testosterone and progesterone to B or D ring hydroxylated metabolites (By similarity). May act as a major enzyme for all-trans retinoic acid biosynthesis in extrahepatic tissues. Catalyzes two successive oxidative transformation of all-trans retinol to all-trans retinal and then to the active form all-trans retinoic acid (By similarity). Catalyzes the epoxidation of double bonds of certain PUFA. Converts arachidonic acid toward epoxyeicosatrienoic acid (EpETrE) regioisomers, 8,9-, 11,12-, and 14,15- EpETrE, that function as lipid mediators in the vascular system (PubMed:20972997). Additionally, displays dehydratase activity toward oxygenated eicosanoids including hydroperoxyeicosatetraenoates (HpETEs). This activity is independent of cytochrome P450 reductase, NADPH, and O2 (By similarity). Also involved in the oxidative metabolism of xenobiotics, particularly converting polycyclic aromatic hydrocarbons and heterocyclic aryl amines procarcinogens to DNA-damaging products (By similarity). Plays an important role in retinal vascular development. Under ambient/hyperoxic O2 conditions, promotes angiogenesis and capillary morphogenesis of retinal endothelial cells and pericytes, likely by metabolizing the oxygenated products symptomatic of oxidative stress (By similarity). Also, contributes to oxidative homeostasis and ultrastructural organization and function of trabecular meshwork tissue through modulation of POSTN expression (By similarity).
  Evidence for the pathway: by similarity
Member: Lecithin retinol acyltransferase, gene Lrat, UniProt Q9JI61, EC 2.3.1.135
  all-trans-retinol--[retinol-binding protein] + a 1,2-diacyl-sn-glycero-3-phosphocholine => apo--[retinol-binding protein] + an all-trans-retinyl ester + a 2-acyl-sn-glycero-3-phosphocholine [RHEA:17469]
  all-trans-retinol + 1,2-dihexadecanoyl-sn-glycero-3-phosphocholine => all-trans-retinyl hexadecanoate + 2-hexadecanoyl-sn-glycero-3-phosphocholine [RHEA:43904] PMID:17158102
  1,2-diheptanoyl-sn-glycero-3-phosphocholine + all-trans-retinol--[retinol-binding protein] => all-trans-retinyl heptanoate + 2-heptanoyl-sn-glycero-3-phosphocholine + apo--[retinol-binding protein] [RHEA:55320]
  1,2-dioctanoyl-sn-glycero-3-phosphocholine + all-trans-retinol--[retinol-binding protein] => 2-octanoyl-sn-glycero-3-phosphocholine + all-trans-retinyl octanoate + apo--[retinol-binding protein] [RHEA:56240]
  all-trans-retinol--[retinol-binding protein] + 1,2-dihexadecanoyl-sn-glycero-3-phosphocholine => apo--[retinol-binding protein] + all-trans-retinyl hexadecanoate + 2-hexadecanoyl-sn-glycero-3-phosphocholine [RHEA:56244]
  1,2-didodecanoyl-sn-glycero-3-phosphocholine + all-trans-retinol--[retinol-binding protein] => 2-dodecanoyl-sn-glycero-3-phosphocholine + all-trans-retinyl dodecanoate + apo--[retinol-binding protein] [RHEA:56248]
  Regulation: Inhibited by all-trans-retinyl alpha-bromoacetate and N-boc-L-biocytinyl-11-aminoundecane chloro-methyl ketone (BACMK).
  Location: Endoplasmic reticulum membrane; Single-pass membrane protein. Rough endoplasmic reticulum. Endosome, multivesicular body. Cytoplasm, perinuclear region
Member: Retinol dehydrogenase 10, gene Rdh10, UniProt Q80ZF7, EC 1.1.1.300
  all-trans-retinol + NADP(+) = all-trans-retinal + NADPH + H(+) [RHEA:25033]
  Location: Microsome membrane; Single-pass membrane protein. Endoplasmic reticulum membrane; Single-pass membrane protein
  Function: Retinol dehydrogenase with a clear preference for NADP. Converts all-trans-retinol to all-trans-retinal.
Member: Retinol dehydrogenase 16, gene Rdh16, UniProt P50170, EC 1.1.1.105, 1.1.1.209, 1.1.1.315, 1.1.1.53
  all-trans-retinol--[retinol-binding protein] + NAD(+) = all-trans-retinal--[retinol-binding protein] + NADH + H(+) [RHEA:48488] PMID:7499345
  all-trans-retinol + NAD(+) = all-trans-retinal + NADH + H(+) [RHEA:21284]
  13-cis-retinol + NAD(+) = 13-cis-retinal + NADH + H(+) [RHEA:42056]
  11-cis-retinol + NAD(+) = 11-cis-retinal + NADH + H(+) [RHEA:42060]
  9-cis-retinol + NAD(+) = 9-cis-retinal + NADH + H(+) [RHEA:42052]
  5alpha-androstane-3alpha,17beta-diol + NAD(+) = 17beta-hydroxy-5alpha-androstan-3-one + NADH + H(+) [RHEA:42004]
  androsterone + NAD(+) = 5alpha-androstan-3,17-dione + NADH + H(+) [RHEA:20381]
  Location: Microsome membrane. Endoplasmic reticulum membrane; Single-pass membrane protein
  Evidence for the pathway: experimental (PMID:7499345)
Member: Retinol dehydrogenase 7, gene Rdh7, UniProt P55006, EC 1.1.1.105
  all-trans-retinol--[retinol-binding protein] + NAD(+) = all-trans-retinal--[retinol-binding protein] + NADH + H(+) [RHEA:48488]
  Location: Microsome. Endoplasmic reticulum

Pathway: retinol metabolism (cofactor metabolism) in Rattus norvegicus (Rat).
